Reaction: S-adenosyl-L-homocysteine + H(+) + 13-O-desmethyl tacrolimus, 13-DMT or M-I = S-adenosyl-L-methionine + 13,15-O-didesmethyl tacrolimus
Mass and charge balanced.

The same reaction in each source database:
- BiGG: S-Adenosyl-L-methionine + 13,15-O-didesmethyl tacrolimus = H+ + S-Adenosyl-L-homocysteine + 13-O-desmethyl tacrolimus, 13-DMT or M-I

Names: Demthylation of 13-O-desmethyl tacrolimus to 13,15-O-didesmethyl tacrolimus in hepatocytes

Source identifiers: BiGG 1513DTACRhr
MetaNetX MNXR153807
